A KEGG ortholog group

## Reactions catalysed
* (S)-2,3-Epoxysqualene <=> Cucurbitadienol (R09688)

## Pathways
* Sesquiterpenoid and triterpenoid biosynthesis (map00909)
* Biosynthesis of various alkaloids (map00996)
* Biosynthesis of secondary metabolites (map01110)

## Functional classification
* Enzymes > 5. Isomerases > 5.4  Intramolecular transferases > 5.4.99  Transferring other groups > 5.4.99.33  this ortholog

Name of this ortholog: cucurbitadienol synthase
KEGG ortholog K15812
Symbol: CPQ
EC: 5.4.99.33

## Cross-references
* GO: 0034076

## References
* Shibuya M et al. Cucurbitadienol synthase, the first committed enzyme for cucurbitacin biosynthesis, is a distinct enzyme from cycloartenol synthase for phytosterol biosynthesis. Tetrahedron 60:6995–7003 (2004) doi:10.1016/j.tet.2004.04.088
* Abe I. Enzymatic synthesis of cyclic triterpenes. Nat Prod Rep 24:1311-31 (2007) doi:10.1039/b616857b
